Organism: Rhizobium leguminosarum bv. trifolii (strain WSM2304)

Sub-pathway: menaquinol from 1,4-dihydroxy-2-naphthoate
Step 2 of 2: Ubiquinone/menaquinone biosynthesis C-methyltransferase UbiE, gene ubiE (Rleg2_4367), UniProt B5ZYK8, EC 2.1.1.163, 2.1.1.201
  a 2-demethylmenaquinol + S-adenosyl-L-methionine = a menaquinol + S-adenosyl-L-homocysteine + H(+) [RHEA:42640]
  a 2-methoxy-6-(all-trans-polyprenyl)benzene-1,4-diol + S-adenosyl-L-methionine = a 5-methoxy-2-methyl-3-(all-trans-polyprenyl)benzene-1,4-diol + S-adenosyl-L-homocysteine + H(+) [RHEA:28286]
  Function: Methyltransferase required for the conversion of demethylmenaquinol (DMKH2) to menaquinol (MKH2) and the conversion of 2-polyprenyl-6-methoxy-1,4-benzoquinol (DDMQH2) to 2-polyprenyl-3-methyl-6-methoxy-1,4-benzoquinol (DMQH2).
  Evidence for the pathway: by sequence model

Pathway: menaquinone biosynthesis (quinol/quinone metabolism) in Rhizobium leguminosarum bv. trifolii (strain WSM2304).
